Glycerylphosphorylcholine
organism not stated, Comparative Toxicogenomics Database, MeSH D005997

Interactions in context:
- GPCPD1 protein results in increased metabolism of Glycerylphosphorylcholine (PMID 25482527)
- [GPCPD1 protein results in increased metabolism of Glycerylphosphorylcholine] which results in increased abundance of Choline (PMID 25482527)
